MNXR96524: 3,5-cyclic-nucleotide phosphodiesterase

Reaction: Cyclic diguanosine monophosphate (MNXM148172) + H2O (WATER) = 5'-phosphoguanylyl(3'->5')guanosine (MNXM4772)
Not balanced or not checked.
Compounds:
- Cyclic diguanosine monophosphate (MNXM148172; biggM:cdigmp)
- H2O (WATER; mnx:WATER), H2O, charge 0, SMILES [H]O[H]
- 5'-phosphoguanylyl(3'->5')guanosine (MNXM4772; chebi:58754), C20H23N10O15P2, charge -3, SMILES NC1=NC2=C(N=CN2[C@@H]2O[C@H](COP(=O)([O-])O[C@H]3[C@@H](O)[C@H](N4C=NC5=C4N=C(N)NC5=O)O[C@@H]3COP(=O)([O-])[O-])[C@@H](O)[C@H]2O)C(=O)N1

The same reaction in each source database:
- BiGG CDGUNPD (3,5-cyclic-nucleotide phosphodiesterase): H+ + 5-Phosphoguanylyl(3->5)guanosine = H2O H2O + Cyclic diguanosine monophosphate
